Receptor: EGFR+ERBB2
Organism: Homo sapiens

Ligands in cell-cell communication lists:
- AREG (Amphiregulin): listed by CellChatDB (via LIANA), CellChatDB v2, Cellinker (via LIANA), LIANA consensus, OmniPath ligrecextra; EGF signalling; secreted signaling; KEGG: hsa04012; PMID 10085134, 2466334
- BTC (Probetacellulin): listed by CellChatDB (via LIANA), CellChatDB v2, Cellinker (via LIANA), LIANA consensus, OmniPath ligrecextra; EGF signalling; secreted signaling; KEGG: hsa04012; PMID 9528863, 8144591
- EGF (Pro-epidermal growth factor): listed by CellChatDB (via LIANA), CellChatDB v2, Cellinker (via LIANA), LIANA consensus, OmniPath ligrecextra; EGF signalling; secreted signaling; KEGG: hsa04012; stimulation; PMID 15620700, 12093292, 12620237, 16274239, 10788520, 6289330, 12297050
- EREG (Proepiregulin): listed by CellChatDB (via LIANA), CellChatDB v2, Cellinker (via LIANA), LIANA consensus, OmniPath ligrecextra; EGF signalling; secreted signaling; KEGG: hsa04012; PMID 9419975, 8626392
- HBEGF (Proheparin-binding EGF-like growth factor): listed by CellChatDB (via LIANA), CellChatDB v2, Cellinker (via LIANA), LIANA consensus, OmniPath ligrecextra; EGF signalling; secreted signaling; KEGG: hsa04012; PMID 12725245
- TGFA (Protransforming growth factor alpha): listed by CellChatDB (via LIANA), CellChatDB v2, Cellinker (via LIANA), LIANA consensus, OmniPath ligrecextra; EGF signalling; secreted signaling; KEGG: hsa04012; PMID 12297049, 3018723